Organism: Homo sapiens
Source: UniProt family, family

Members (16):
CA1, CA10, CA11, CA12, CA13, CA14, CA2, CA3, CA4, CA5A, CA5B, CA5BP1, CA6, CA7, CA8, CA9

Category: Alpha-carbonic anhydrase